Curated chemical-gene interactions, Comparative Toxicogenomics Database (part 10 of 20)
Organism: Mus musculus

- the compound inhibits the reaction [[Streptozocin co-treated with Dietary Fats] results in increased expression of KEL mRNA] (PMID 33484791)
- [diethyl phthalate co-treated with the compound co-treated with diisononyl phthalate co-treated with Dibutyl Phthalate co-treated with diisobutyl phthalate co-treated with butylbenzyl phthalate] affects the expression of KIF5C mRNA (PMID 39150890)
- PDE3A mRNA promotes the reaction [the compound results in decreased expression of KIT mRNA] (PMID 33234378)
- [Streptozocin co-treated with the compound] results in decreased expression of KL mRNA (PMID 31606821)
- PPARA protein promotes the reaction [the compound results in decreased expression of KLF10 mRNA] (PMID 19850644)
- [diethyl phthalate co-treated with the compound co-treated with diisononyl phthalate co-treated with Dibutyl Phthalate co-treated with diisobutyl phthalate co-treated with butylbenzyl phthalate] affects the expression of KLF11 mRNA (PMID 39150890)
- [diethyl phthalate co-treated with the compound co-treated with diisononyl phthalate co-treated with Dibutyl Phthalate co-treated with diisobutyl phthalate co-treated with butylbenzyl phthalate] affects the expression of KMT5A mRNA (PMID 39150890)
- [diethyl phthalate co-treated with the compound co-treated with diisononyl phthalate co-treated with Dibutyl Phthalate co-treated with diisobutyl phthalate co-treated with butylbenzyl phthalate] affects the expression of KRT18 mRNA (PMID 39150890)
- PPARA protein promotes the reaction [the compound results in increased expression of KRT23 mRNA] (PMID 19850644)
- [diethyl phthalate co-treated with the compound co-treated with diisononyl phthalate co-treated with Dibutyl Phthalate co-treated with diisobutyl phthalate co-treated with butylbenzyl phthalate] affects the expression of LAPTM5 mRNA (PMID 39150890)
- [diethyl phthalate co-treated with the compound co-treated with diisononyl phthalate co-treated with Dibutyl Phthalate co-treated with diisobutyl phthalate co-treated with butylbenzyl phthalate] affects the expression of LATS2 mRNA (PMID 39150890)
- the compound promotes the reaction [[Streptozocin co-treated with Dietary Fats] results in decreased expression of LCAT protein] (PMID 33484791)
- the compound inhibits the reaction [[Streptozocin co-treated with Dietary Fats] results in increased expression of LCN2 mRNA] (PMID 33484791)
- [diethyl phthalate co-treated with the compound co-treated with Dibutyl Phthalate co-treated with diisobutyl phthalate co-treated with diisononyl phthalate co-treated with butylbenzyl phthalate] results in decreased secretion of LCN2 protein (PMID 38954831)
- PPARA protein promotes the reaction [the compound results in increased expression of LCN2 mRNA] (PMID 19850644)
- PPARA protein inhibits the reaction [the compound results in increased expression of LDHD mRNA] (PMID 19850644)
- [bisphenol A co-treated with the compound co-treated with Dibutyl Phthalate co-treated with butylbenzyl phthalate co-treated with diethyl phthalate co-treated with di-n-octyl phthalate co-treated with diisodecyl phthalate co-treated with diisononyl phthalate] results in increased expression of LDLR mRNA (PMID 35739755)
- [Tetrachlorodibenzodioxin co-treated with 2,4,5,2',4',5'-hexachlorobiphenyl co-treated with the compound co-treated with bisphenol A] results in increased expression of LDLRAD3 mRNA (PMID 28433925)
- [the compound co-treated with Dietary Fats] results in increased expression of LEP protein (PMID 34303773)
- the compound results in decreased expression of and results in decreased secretion of LEP protein (PMID 30660623)
- [diethyl phthalate co-treated with the compound co-treated with Dibutyl Phthalate co-treated with diisobutyl phthalate co-treated with diisononyl phthalate co-treated with butylbenzyl phthalate] results in decreased secretion of LEP protein (PMID 38954831)
- PPARA gene mutant form inhibits the reaction [the compound results in decreased expression of and results in decreased secretion of LEP protein] (PMID 30660623)
- [Tetrachlorodibenzodioxin co-treated with 2,4,5,2',4',5'-hexachlorobiphenyl co-treated with the compound co-treated with bisphenol A] results in decreased expression of LEP mRNA (PMID 32784060)
- [Tetrachlorodibenzodioxin co-treated with 2,4,5,2',4',5'-hexachlorobiphenyl co-treated with the compound co-treated with bisphenol A] results in decreased expression of LEP protein (PMID 32784060)
- [Tetrachlorodibenzodioxin co-treated with 2,4,5,2',4',5'-hexachlorobiphenyl co-treated with the compound co-treated with bisphenol A] results in increased secretion of LEP protein (PMID 29175711)
- PPARA protein promotes the reaction [the compound results in increased expression of LGALS1 mRNA] (PMID 19850644)
- TFEB protein inhibits the reaction [the compound results in decreased expression of LGALS3 protein] (PMID 38488668)
- PPARA protein promotes the reaction [the compound results in increased expression of LGALS4 mRNA] (PMID 19850644)
- [diethyl phthalate co-treated with the compound co-treated with diisononyl phthalate co-treated with Dibutyl Phthalate co-treated with diisobutyl phthalate co-treated with butylbenzyl phthalate] affects the expression of LGR4 mRNA (PMID 39150890)
- [diethyl phthalate co-treated with the compound co-treated with diisononyl phthalate co-treated with Dibutyl Phthalate co-treated with diisobutyl phthalate co-treated with butylbenzyl phthalate] affects the expression of LGR6 mRNA (PMID 39150890)
- [bisphenol A co-treated with the compound co-treated with diethyl phthalate co-treated with diisononyl phthalate co-treated with di-n-octyl phthalate co-treated with Dibutyl Phthalate co-treated with butylbenzyl phthalate co-treated with diisodecyl phthalate] results in increased secretion of LHB protein (PMID 37364641)
- [diethyl phthalate co-treated with Dibutyl Phthalate co-treated with the compound co-treated with butylbenzyl phthalate co-treated with diisobutyl phthalate co-treated with diisononyl phthalate] results in decreased secretion of LHB protein (PMID 37839492)
- Gallic Acid inhibits the reaction [the compound results in increased expression of LHB protein] (PMID 35196152)
- the compound results in increased methylation of and results in decreased expression of LHX1 mRNA (PMID 34120004)
- [Tetrachlorodibenzodioxin co-treated with 2,4,5,2',4',5'-hexachlorobiphenyl co-treated with the compound co-treated with bisphenol A] results in decreased expression of LIPA mRNA (PMID 28433925)
- the compound promotes the reaction [[Streptozocin co-treated with Dietary Fats] results in decreased expression of LIPC protein] (PMID 33484791)
- [Tetrachlorodibenzodioxin co-treated with 2,4,5,2',4',5'-hexachlorobiphenyl co-treated with the compound co-treated with bisphenol A] results in decreased expression of LIPC mRNA (PMID 28433925)
- [bisphenol A co-treated with the compound co-treated with Tetrachlorodibenzodioxin co-treated with 2,4,5,2',4',5'-hexachlorobiphenyl] results in increased expression of LIPE mRNA (PMID 30722647)
- [Dietary Fats co-treated with Dietary Sucrose] promotes the reaction [[bisphenol A co-treated with the compound co-treated with Tetrachlorodibenzodioxin co-treated with 2,4,5,2',4',5'-hexachlorobiphenyl] results in increased expression of LIPE mRNA] (PMID 30722647)
- the compound promotes the reaction [Dietary Fats results in decreased expression of LIPE mRNA] (PMID 34303773)
- [diethyl phthalate co-treated with the compound co-treated with diisononyl phthalate co-treated with Dibutyl Phthalate co-treated with diisobutyl phthalate co-treated with butylbenzyl phthalate] affects the expression of LIPE mRNA (PMID 39150890)
- PPARA protein promotes the reaction [the compound results in increased expression of LIPG mRNA] (PMID 19850644)
- PPARA protein promotes the reaction [the compound results in increased expression of LMO4 mRNA] (PMID 19850644)
- the compound inhibits the reaction [[Streptozocin co-treated with Dietary Fats] results in decreased expression of LNCPINT mRNA] (PMID 33484791)
- [diethyl phthalate co-treated with the compound co-treated with diisononyl phthalate co-treated with Dibutyl Phthalate co-treated with diisobutyl phthalate co-treated with butylbenzyl phthalate] affects the expression of LPCAT1 mRNA (PMID 39150890)
- Apigenin inhibits the reaction [the compound results in increased expression of LPCAT3 mRNA] (PMID 35500696)
- [Tetrachlorodibenzodioxin co-treated with 2,4,5,2',4',5'-hexachlorobiphenyl co-treated with the compound co-treated with bisphenol A] results in increased expression of LPGAT1 mRNA (PMID 28433925)
- [diethyl phthalate co-treated with the compound co-treated with diisononyl phthalate co-treated with Dibutyl Phthalate co-treated with diisobutyl phthalate co-treated with butylbenzyl phthalate] affects the expression of LPIN1 mRNA (PMID 39150890)
- PPARA protein promotes the reaction [the compound results in decreased expression of LPIN1 mRNA] (PMID 19850644)
- [Tetrachlorodibenzodioxin co-treated with 2,4,5,2',4',5'-hexachlorobiphenyl co-treated with the compound co-treated with bisphenol A] results in increased expression of LPIN1 mRNA (PMID 28433925)
- [Tetrachlorodibenzodioxin co-treated with 2,4,5,2',4',5'-hexachlorobiphenyl co-treated with the compound co-treated with bisphenol A] results in increased expression of LPIN2 mRNA (PMID 28433925)
- [Tetrachlorodibenzodioxin co-treated with 2,4,5,2',4',5'-hexachlorobiphenyl co-treated with the compound co-treated with bisphenol A] results in decreased expression of LPIN3 mRNA (PMID 28433925)
- [Dietary Sucrose co-treated with Dietary Fats co-treated with bisphenol A co-treated with the compound co-treated with Tetrachlorodibenzodioxin co-treated with 2,4,5,2',4',5'-hexachlorobiphenyl] results in increased expression of LPL mRNA (PMID 30722647)
- [diethyl phthalate co-treated with the compound co-treated with Dibutyl Phthalate co-treated with diisononyl phthalate co-treated with diisobutyl phthalate co-treated with butylbenzyl phthalate] results in increased expression of LPL mRNA (PMID 30768133)
- [diethyl phthalate co-treated with the compound co-treated with diisononyl phthalate co-treated with Dibutyl Phthalate co-treated with diisobutyl phthalate co-treated with butylbenzyl phthalate] affects the expression of LPL mRNA (PMID 39150890)
- [diethyl phthalate co-treated with the compound co-treated with diisononyl phthalate co-treated with Dibutyl Phthalate co-treated with diisobutyl phthalate co-treated with butylbenzyl phthalate] affects the expression of LRATD1 mRNA (PMID 39150890)
- the compound results in decreased methylation of and results in decreased expression of LRCOL1 mRNA (PMID 34120004)
- [diethyl phthalate co-treated with the compound co-treated with diisononyl phthalate co-treated with Dibutyl Phthalate co-treated with diisobutyl phthalate co-treated with butylbenzyl phthalate] affects the expression of LRG1 mRNA (PMID 39150890)
- the compound results in increased methylation of and results in decreased expression of LRP2 mRNA (PMID 34120004)
- [Tetrachlorodibenzodioxin co-treated with 2,4,5,2',4',5'-hexachlorobiphenyl co-treated with the compound co-treated with bisphenol A] results in increased expression of LRP4 mRNA (PMID 28433925)
- PPARA protein inhibits the reaction [the compound results in decreased expression of LRRC42 mRNA] (PMID 19850644)
- PPARA protein promotes the reaction [the compound results in decreased expression of LRTM1 mRNA] (PMID 19850644)
- [diethyl phthalate co-treated with the compound co-treated with diisononyl phthalate co-treated with Dibutyl Phthalate co-treated with diisobutyl phthalate co-treated with butylbenzyl phthalate] affects the expression of LRTM2 mRNA (PMID 39150890)
- [bisphenol A co-treated with the compound co-treated with Dibutyl Phthalate co-treated with butylbenzyl phthalate co-treated with diethyl phthalate co-treated with di-n-octyl phthalate co-treated with diisodecyl phthalate co-treated with diisononyl phthalate] results in increased expression of LSS mRNA (PMID 35739755)
- PPARA protein promotes the reaction [the compound results in increased expression of LSS mRNA] (PMID 19850644)
- [Tetrachlorodibenzodioxin co-treated with 2,4,5,2',4',5'-hexachlorobiphenyl co-treated with the compound co-treated with bisphenol A] results in decreased expression of LSS mRNA (PMID 28433925)
- [Streptozocin co-treated with the compound] results in increased expression of LTF mRNA (PMID 31606821)
- PPARA protein inhibits the reaction [the compound results in decreased expression of LURAP1L mRNA] (PMID 19850644)
- [Streptozocin co-treated with the compound] results in increased expression of LY6C1 mRNA (PMID 31606821)
- PPARA protein inhibits the reaction [the compound results in decreased expression of LYZ1 mRNA] (PMID 19850644)
- PPARA protein inhibits the reaction [the compound results in decreased expression of LYZ2 mRNA] (PMID 19850644)
- PPARA protein inhibits the reaction [the compound results in decreased expression of MACIR mRNA] (PMID 19850644)
- PPARA protein promotes the reaction [the compound results in increased expression of MAD2L2 mRNA] (PMID 19850644)
- the compound promotes the reaction [OVAL protein results in increased expression of MAF] (PMID 25093321)
- SLAMF1 mRNA promotes the reaction [the compound results in increased expression of MAF mRNA] (PMID 31403359)
- the compound promotes the reaction [Particulate Matter results in increased expression of MAFA mRNA] (PMID 36549504)
- the compound promotes the reaction [Particulate Matter results in increased expression of MAFA protein] (PMID 36549504)
- [diethyl phthalate co-treated with the compound co-treated with diisononyl phthalate co-treated with Dibutyl Phthalate co-treated with diisobutyl phthalate co-treated with butylbenzyl phthalate] affects the expression of MAFK mRNA (PMID 39150890)
- [diethyl phthalate co-treated with the compound co-treated with diisononyl phthalate co-treated with Dibutyl Phthalate co-treated with diisobutyl phthalate co-treated with butylbenzyl phthalate] affects the expression of MAGEE1 mRNA (PMID 39150890)
- [Streptozocin co-treated with Dietary Fats co-treated with the compound] results in increased expression of MAK mRNA (PMID 33484791)
- PPARA protein promotes the reaction [the compound results in increased expression of MAOA mRNA] (PMID 19850644)
- Lycopene inhibits the reaction [the compound results in increased lipidation of and results in increased localization of MAP1LC3A protein] (PMID 33908429)
- the compound results in increased lipidation of and results in increased localization of MAP1LC3B protein (PMID 33908429, 38488668)
- Lycopene inhibits the reaction [the compound results in increased localization of MAP1LC3B protein] (PMID 36583613)
- TFEB protein promotes the reaction [the compound results in increased lipidation of and results in increased localization of MAP1LC3B protein] (PMID 38488668)
- [diethyl phthalate co-treated with the compound co-treated with diisononyl phthalate co-treated with Dibutyl Phthalate co-treated with diisobutyl phthalate co-treated with butylbenzyl phthalate] affects the expression of MAP2 mRNA (PMID 39150890)
- PPARA protein promotes the reaction [the compound results in decreased expression of MAP2K6 mRNA] (PMID 19850644)
- PPARA protein promotes the reaction [the compound results in increased expression of MAP3K14 mRNA] (PMID 19850644)
- [bisphenol A co-treated with the compound co-treated with Dibutyl Phthalate co-treated with butylbenzyl phthalate co-treated with diethyl phthalate co-treated with di-n-octyl phthalate co-treated with diisodecyl phthalate co-treated with diisononyl phthalate] results in increased expression of MAPK1 protein (PMID 35739755)
- [bisphenol A co-treated with the compound co-treated with diethyl phthalate co-treated with diisononyl phthalate co-treated with di-n-octyl phthalate co-treated with Dibutyl Phthalate co-treated with butylbenzyl phthalate co-treated with diisodecyl phthalate] results in increased phosphorylation of MAPK1 protein (PMID 37364641)
- [the compound co-treated with Streptozocin] results in decreased phosphorylation of and results in decreased expression of MAPK1 protein (PMID 31606821)
- the compound inhibits the reaction [[Streptozocin co-treated with Dietary Fats] results in increased phosphorylation of MAPK1 protein] (PMID 33484791)
- the compound promotes the reaction [[Streptozocin co-treated with Dietary Fats co-treated with Dietary Sugars] results in decreased expression of and results in decreased phosphorylation of MAPK1 protein] (PMID 32303808)
- the compound promotes the reaction [[Streptozocin co-treated with Dietary Fats co-treated with Dietary Sugars] results in decreased phosphorylation of MAPK1 protein] (PMID 32303808)
- the compound inhibits the reaction [[Streptozocin co-treated with Dietary Fats] results in increased expression of MAPK10 mRNA] (PMID 33484791)
- [bisphenol A co-treated with the compound co-treated with diethyl phthalate co-treated with diisononyl phthalate co-treated with di-n-octyl phthalate co-treated with Dibutyl Phthalate co-treated with butylbenzyl phthalate co-treated with diisodecyl phthalate] results in increased expression of MAPK14 protein (PMID 37364641)
- PPARA protein promotes the reaction [the compound results in increased expression of MAPK15 mRNA] (PMID 19850644)
- [bisphenol A co-treated with the compound co-treated with Dibutyl Phthalate co-treated with butylbenzyl phthalate co-treated with diethyl phthalate co-treated with di-n-octyl phthalate co-treated with diisodecyl phthalate co-treated with diisononyl phthalate] results in increased expression of MAPK3 protein (PMID 35739755)
- [bisphenol A co-treated with the compound co-treated with diethyl phthalate co-treated with diisononyl phthalate co-treated with di-n-octyl phthalate co-treated with Dibutyl Phthalate co-treated with butylbenzyl phthalate co-treated with diisodecyl phthalate] results in increased phosphorylation of MAPK3 protein (PMID 37364641)
- [the compound co-treated with Streptozocin] results in decreased phosphorylation of and results in decreased expression of MAPK3 protein (PMID 31606821)
- the compound inhibits the reaction [[Streptozocin co-treated with Dietary Fats] results in increased phosphorylation of MAPK3 protein] (PMID 33484791)
- the compound promotes the reaction [[Streptozocin co-treated with Dietary Fats co-treated with Dietary Sugars] results in decreased phosphorylation of MAPK3 protein] (PMID 32303808)
- the compound results in decreased expression of and results in decreased phosphorylation of MAPK3 protein (PMID 32303808)
- the compound promotes the reaction [[Streptozocin co-treated with Dietary Fats] results in increased phosphorylation of MAPK8 protein] (PMID 33484791)
- [diethyl phthalate co-treated with the compound co-treated with diisononyl phthalate co-treated with Dibutyl Phthalate co-treated with diisobutyl phthalate co-treated with butylbenzyl phthalate] affects the expression of MAPRE3 mRNA (PMID 39150890)
- [Dibutyl Phthalate co-treated with the compound co-treated with butylbenzyl phthalate] affects the expression of MARK4 protein (PMID 38995844)
- [[Polystyrenes results in increased abundance of Microplastics] which co-treated with the compound] results in increased expression of MARS2 mRNA (PMID 36174316)
- PPARA protein promotes the reaction [the compound results in decreased expression of MAST3 mRNA] (PMID 19850644)
- [diethyl phthalate co-treated with the compound co-treated with diisononyl phthalate co-treated with Dibutyl Phthalate co-treated with diisobutyl phthalate co-treated with butylbenzyl phthalate] affects the expression of MBOAT1 mRNA (PMID 39150890)
- [diethyl phthalate co-treated with the compound co-treated with diisononyl phthalate co-treated with Dibutyl Phthalate co-treated with diisobutyl phthalate co-treated with butylbenzyl phthalate] affects the expression of MBOAT7 mRNA (PMID 39150890)
- [diethyl phthalate co-treated with the compound co-treated with diisononyl phthalate co-treated with Dibutyl Phthalate co-treated with diisobutyl phthalate co-treated with butylbenzyl phthalate] affects the expression of MCCC1 mRNA (PMID 39150890)
- the compound inhibits the reaction [[Streptozocin co-treated with Dietary Fats] results in increased expression of MCEMP1 mRNA] (PMID 33484791)
- PPARA protein promotes the reaction [the compound results in decreased expression of MCM10 mRNA] (PMID 19850644)
- PPARA protein promotes the reaction [the compound results in increased expression of ME1 mRNA] (PMID 19850644)
- [diethyl phthalate co-treated with the compound co-treated with diisononyl phthalate co-treated with Dibutyl Phthalate co-treated with diisobutyl phthalate co-treated with butylbenzyl phthalate] affects the expression of ME3 mRNA (PMID 39150890)
- PPARA protein inhibits the reaction [the compound results in decreased expression of MED30 mRNA] (PMID 19850644)
- Verapamil promotes the reaction [the compound results in decreased expression of MEF2C mRNA] (PMID 31086358)
- Verapamil promotes the reaction [the compound results in decreased expression of MEF2C protein] (PMID 31086358)
- [Streptozocin co-treated with Dietary Fats co-treated with the compound] results in decreased expression of MEFV mRNA (PMID 33484791)
- PPARA protein promotes the reaction [the compound results in decreased expression of MEG3 mRNA] (PMID 19850644)
- [Streptozocin co-treated with the compound] results in decreased expression of MEP1A mRNA (PMID 31606821)
- METTL3 promotes the reaction [the compound results in increased expression of and results in increased stability of and results in increased methylation of RAD51D mRNA] (PMID 36423848)
- METTL3 promotes the reaction [the compound results in increased expression of and results in increased stability of and results in increased methylation of RAD51 mRNA] (PMID 36423848)
- METTL3 promotes the reaction [the compound results in increased expression of and results in increased stability of and results in increased methylation of XRCC5 mRNA] (PMID 36423848)
- [diethyl phthalate co-treated with the compound co-treated with diisononyl phthalate co-treated with Dibutyl Phthalate co-treated with diisobutyl phthalate co-treated with butylbenzyl phthalate] affects the expression of MEX3B mRNA (PMID 39150890)
- Acetylcysteine inhibits the reaction [the compound results in decreased expression of MFN1 protein] (PMID 31408635)
- Lycopene inhibits the reaction [the compound results in increased expression of MFN1 mRNA] (PMID 33908429)
- PRDX5 protein inhibits the reaction [the compound results in decreased expression of MFN1 protein] (PMID 31408635)
- Acetylcysteine inhibits the reaction [the compound results in decreased expression of MFN2 protein] (PMID 31408635)
- Lycopene inhibits the reaction [the compound results in increased expression of MFN2 mRNA] (PMID 33908429)
- Lycopene inhibits the reaction [the compound results in increased expression of MFN2 protein] (PMID 33908429)
- PRDX5 protein inhibits the reaction [the compound results in decreased expression of MFN2 protein] (PMID 31408635)
- PPARA protein inhibits the reaction [the compound results in decreased expression of MFSD2 mRNA] (PMID 19850644)
- [Tetrachlorodibenzodioxin co-treated with 2,4,5,2',4',5'-hexachlorobiphenyl co-treated with the compound co-treated with bisphenol A] results in increased expression of MFSD2A mRNA (PMID 28433925)
- [diethyl phthalate co-treated with the compound co-treated with diisononyl phthalate co-treated with Dibutyl Phthalate co-treated with diisobutyl phthalate co-treated with butylbenzyl phthalate] affects the expression of MFSD4A mRNA (PMID 39150890)
- PPARA protein promotes the reaction [the compound results in decreased expression of MGAT2 mRNA] (PMID 19850644)
- [diethyl phthalate co-treated with the compound co-treated with diisononyl phthalate co-treated with Dibutyl Phthalate co-treated with diisobutyl phthalate co-treated with butylbenzyl phthalate] results in increased expression of MGLL mRNA (PMID 39150890)
- [Tetrachlorodibenzodioxin co-treated with 2,4,5,2',4',5'-hexachlorobiphenyl co-treated with the compound co-treated with bisphenol A] results in increased expression of MGLL mRNA (PMID 28433925)
- [diethyl phthalate co-treated with the compound co-treated with diisononyl phthalate co-treated with Dibutyl Phthalate co-treated with diisobutyl phthalate co-treated with butylbenzyl phthalate] affects the expression of MGST1 mRNA (PMID 39150890)
- [Tetrachlorodibenzodioxin co-treated with 2,4,5,2',4',5'-hexachlorobiphenyl co-treated with the compound co-treated with bisphenol A] results in increased expression of MIA2 mRNA (PMID 28433925)
- PPARA protein promotes the reaction [the compound results in increased expression of MICU2 mRNA] (PMID 19850644)
- PPARA protein promotes the reaction [the compound results in decreased expression of MIDN mRNA] (PMID 19850644)
- [Streptozocin co-treated with the compound] results in decreased expression of MIOX mRNA (PMID 31606821)
- [the compound co-treated with Dibutyl Phthalate co-treated with butylbenzyl phthalate co-treated with 4-nonylphenol co-treated with 4-tert-octylphenol] results in decreased expression of MIR106B (PMID 30698749)
- [ovalbumin-alum co-treated with the compound] results in decreased expression of MIR1195 (PMID 36508822)
- [the compound co-treated with Dibutyl Phthalate co-treated with butylbenzyl phthalate co-treated with 4-nonylphenol co-treated with 4-tert-octylphenol] results in decreased expression of MIR1291 mRNA (PMID 28611354)
- [ovalbumin-alum co-treated with the compound] results in decreased expression of MIR130B (PMID 36508822)
- [ovalbumin-alum co-treated with the compound] results in decreased expression of MIR133A (PMID 36508822)
- [ovalbumin-alum co-treated with the compound] results in decreased expression of MIR144 (PMID 36508822)
- [ovalbumin-alum co-treated with the compound] results in decreased expression of MIR146B (PMID 36508822)
- [ovalbumin-alum co-treated with the compound] results in increased expression of MIR146B (PMID 36508822)
- [the compound co-treated with Dibutyl Phthalate co-treated with butylbenzyl phthalate co-treated with 4-nonylphenol co-treated with 4-tert-octylphenol] results in decreased expression of MIR148B (PMID 30698749)
- [ovalbumin-alum co-treated with the compound] results in decreased expression of MIR150 (PMID 36508822)
- [the compound co-treated with Dibutyl Phthalate co-treated with butylbenzyl phthalate co-treated with 4-nonylphenol co-treated with 4-tert-octylphenol] results in decreased expression of MIR15B (PMID 30698749)
- [the compound co-treated with Dibutyl Phthalate co-treated with butylbenzyl phthalate co-treated with 4-nonylphenol co-treated with 4-tert-octylphenol] results in decreased expression of MIR15B mRNA (PMID 28611354)
- [the compound co-treated with Dibutyl Phthalate co-treated with butylbenzyl phthalate co-treated with 4-nonylphenol co-treated with 4-tert-octylphenol] results in decreased expression of MIR15B mRNA alternative form (PMID 28611354)
- [the compound co-treated with Dibutyl Phthalate co-treated with butylbenzyl phthalate co-treated with 4-nonylphenol co-treated with 4-tert-octylphenol] results in decreased expression of MIR18 mRNA (PMID 28611354)
- [the compound co-treated with Dibutyl Phthalate co-treated with butylbenzyl phthalate co-treated with 4-nonylphenol co-treated with 4-tert-octylphenol] results in decreased expression of MIR18 mRNA alternative form (PMID 28611354)
- [the compound co-treated with Dibutyl Phthalate co-treated with butylbenzyl phthalate co-treated with 4-nonylphenol co-treated with 4-tert-octylphenol] results in decreased expression of MIR18A (PMID 30698749)
- [ovalbumin-alum co-treated with the compound] results in decreased expression of MIR193A (PMID 36508822)
- [the compound co-treated with Dibutyl Phthalate co-treated with butylbenzyl phthalate co-treated with 4-nonylphenol co-treated with 4-tert-octylphenol] results in decreased expression of MIR1981 mRNA (PMID 28611354)
- [the compound co-treated with Dibutyl Phthalate co-treated with butylbenzyl phthalate co-treated with 4-nonylphenol co-treated with 4-tert-octylphenol] results in decreased expression of MIR1981 mRNA alternative form (PMID 28611354)
- [the compound co-treated with Dibutyl Phthalate co-treated with butylbenzyl phthalate co-treated with nonylphenol co-treated with octylphenol] results in increased expression of and results in increased cleavage of MIR200B (PMID 33086190)
- [the compound co-treated with Dibutyl Phthalate co-treated with butylbenzyl phthalate co-treated with nonylphenol co-treated with octylphenol] results in decreased expression of MIR203 (PMID 33086190)
- [the compound co-treated with Dibutyl Phthalate co-treated with butylbenzyl phthalate co-treated with 4-nonylphenol co-treated with 4-tert-octylphenol] results in decreased expression of MIR20B (PMID 30698749)
- [the compound co-treated with Dibutyl Phthalate co-treated with butylbenzyl phthalate co-treated with 4-nonylphenol co-treated with 4-tert-octylphenol] results in decreased expression of MIR20B mRNA (PMID 28611354)
- [the compound co-treated with Dibutyl Phthalate co-treated with butylbenzyl phthalate co-treated with 4-nonylphenol co-treated with 4-tert-octylphenol] results in decreased expression of MIR20B mRNA alternative form (PMID 28611354)
- [ovalbumin-alum co-treated with the compound] results in decreased expression of MIR2137 (PMID 36508822)
- [the compound co-treated with Dibutyl Phthalate co-treated with butylbenzyl phthalate co-treated with nonylphenol co-treated with octylphenol] results in decreased expression of MIR221 (PMID 33086190)
- [the compound co-treated with Dibutyl Phthalate co-treated with butylbenzyl phthalate co-treated with 4-nonylphenol co-treated with 4-tert-octylphenol] results in decreased expression of MIR23A (PMID 30698749)

Compound: Diethylhexyl Phthalate (MeSH D004051)
